Candidate Homo sapiens genes, from OCR of the figure and alias matching: ATM, ATR, CDK6, CDK4, CDC25A, CDC25C, CDC25B, CCND1, CDK1, CDK2

Caption: Pathways involved to block cell cycle progression. Brief summary of the different pathways involved to block cell cycle progression during the G2/M phase, including either DNA damage (black arrows) or cytokine pathway (red arrows). TGF-β, transforming growth factor beta; ATM, ataxia telangiectasia mutated; ATR, ataxia telangiectasia and Rad3-related; Chk, checkpoint kinase; Cdc, cell division cycle; MAP kinases, mitogen-activated protein kinases; CDK, cyclin-dependent kinases; Rb, retinoblastoma protein.
Paper: Cell cycle arrest and the evolution of chronic kidney disease from acute kidney injury. Guillaume Canaud, et al. Nephrol Dial Transplant. 2015 Apr;30(4):575-583. PMC4370290, F3
Pathway figure: Pathways involved to block cell cycle progression
